Organism: Homo sapiens
Source: Surfaceome, functional category of intercellular communication
Parent category: transporter

Members (2):
- KCNK18, KCNK5

Category: two p k channels